Molecular mechanisms of exercise-induced angiogenesis and lymphangiogenesis in various organs
Exercise-induced angiogenesis and lymphangiogenesis: A potential therapeutic tool to fight aging and disease. Jizong Jiang, et al. Chin Med J (Engl). 2025 Sep 16;138(20). PMC12537270, F1

Molecular mechanisms of exercise-induced angiogenesis and lymphangiogenesis in various organs. Exercise promotes cerebral angiogenesis either through directly up-regulating VEGF, VEGFR-2, FGF-2, IGF-1 in the prefrontal cortex or hippocampus, activating the NOS/NO axis in the cerebral cortex, or by up-regulating HCAR1 and activating the PI3K/ ATK or ERK1/2 pathway, thereby regulating VEGF-A in the hippocampus. Exercise promotes angiogenesis in the heart by directly up-regulating HIF-1α, VEGF, miR-126, miR-210, or activating DDAH1 in the myocardium, thereby activating the Caveolin-1, R-Ras/AKt/GSK3β pathways. Cardiac lymphangiogenesis is induced by exercise through up-regulating VEGFC, VEGF-D and VEGF-3. The activation of VEGF-3 further upregulates LYVE-1, Podoplanin and Prox1. Furthermore, exercise-induced muscle angiogenesis is mainly accomplished by activating the HIF-1α/VEGF, β-AR/PGC-1α/ERRα, VEGF-A/VEGF-2, NOS/NO axes, upregulating IL-6, CXCL, irisin, FSTL1, IGF, or stimulating the generation of exosomes carrying specific miRNAs. Finally, exercise can also increase the levels of MMP-9, VEGF, CD34, VEGFR-2, HIF-1α, EPCs, and miR-221/222 in the circulatory system, thereby promoting angiogenesis. AGTAP1: 1-acyl-sn-glycerol-3-phosphate acyltransferase; Akt: Protein kinase B; β-AR: β-adrenergic receptor; CXCL: Chemokine (C-X-C motif) ligand; DDAH1: Dimethylaminohydrolase 1; ECE1: Endothelin converting enzyme 1; eNOS: Endothelial nitric oxide synthase; EPCs: Endothelial progenitor cells; ERK1/2: Extracellular signal regulated kinases 1/2; ERRα: Estrogen-related receptor α; FGF-2: Fibroblast growth factor 2; FSTL1: Follistatin-like protein 1; GSK3β: Glycogen synthase kinase 3β; HCAR1: Hydroxy-carboxylic acid receptor 1; HIF-1α: Hypoxia-inducible factor-1α; IGF-1: Insulin-like growth factor-1; IL-6: Interleukin 6; LYVE-1: Lymphatic vessel endothelial receptor-1; MMP-9: Matrix metalloproteinase-9; NO: Nitric oxide; NOS: Nitric oxide synthase; PGC-1α: Peroxisome proliferator activated receptor-γ coactivator-1α; PI3K: Phosphoinositol-3-kinase; prox1: Prospero homeobox protein 1; R-Ras: Related RAS viral (r-ras) oncogene homolog; VEGF: Vascular endothelial growth factor; VEGF-A: Vascular endothelial growth factor A; VEGF-C: Vascular endothelial growth factor C; VEGFR-2: Vascular endothelial growth factor receptor 2; VEGFR-3: Vascular endothelial growth factor 3; VEGF-D: Vascular endothelial growth factor D

Automatic matches of the figure's words to Homo sapiens gene names (unchecked): GSK3B, IGF1, PROX1, FSTL1, CD34
